Increased, intracellular sodium (Na+)
Key event 1321, AOP-Wiki

Level of organisation: Molecular
Upstream events: Decreased, serotonin transporter activity; Activated, NMDA receptor; Decreased Na/K ATPase activity
Downstream events: Activated, voltage-gated sodium channel; Impaired Sodium-Calcium Exchange

Part of:
- Network of SSRIs (selective serotonin reuptake inhibitors) (AOP 214, as key event)
- Molecular events lead to epilepsy (AOP 215, as key event)
- presynaptic neuron 1 activation to epilepsy (AOP 230, as key event)
- Decreased Na/K ATPase activity leading to heart failure (AOP 556, as key event)